Curated chemical-gene interactions, Comparative Toxicogenomics Database (part 1 of 2)
Organism: Rattus norvegicus

The compound results in increased expression of mRNA:
- Abcb11, Abcb4, Abcc2, Abcc3, Abcg5 (PMID 27765674)

The compound results in decreased activity of protein:
- Abcb11 (PMID 15465654)
- Cftr (PMID 15236628)
- Trpm4 (PMID 16966582)

The compound results in decreased expression of mRNA:
- Slc10a1, Slco1a1 (PMID 27765674)
- Nr1h4 (PMID 28391356)

The compound results in increased expression of protein modified form:
- Mapk1, Mapk3 (PMID 20860660)

The compound binds to protein:
- Abcc8 (PMID 19095654)

The compound binds to protein mutant form:
- Abcc8 (PMID 19095654)

The compound results in increased susceptibility to protein:
- INS (PMID 3116364)

The compound results in increased secretion of protein:
- Ins1 (PMID 30445784)

Interactions in context:
- [the compound results in decreased activity of ABCB11 protein] which results in decreased export of Taurodeoxycholic Acid (PMID 20147439)
- [the compound results in decreased activity of ABCB11 protein] which results in decreased secretion of Rosuvastatin Calcium (PMID 19853032)
- ABCC8 protein results in increased susceptibility to the compound (PMID 19095654)
- Adenosine Triphosphate deficiency inhibits the reaction [Estradiol inhibits the reaction [the compound binds to ABCC8 protein]] (PMID 19095654)
- Estradiol inhibits the reaction [the compound binds to ABCC8 protein] (PMID 19095654)
- Estradiol inhibits the reaction [the compound binds to ABCC8 protein mutant form] (PMID 19095654)
- Resveratrol inhibits the reaction [the compound binds to ABCC8 protein] (PMID 17138562)
- the compound promotes the reaction [Isoproterenol results in increased expression of ACTA2 protein] (PMID 35305975)
- pyrvinium inhibits the reaction [the compound promotes the reaction [Isoproterenol results in increased expression of ACTA2 protein]] (PMID 35305975)
- [the compound co-treated with Dimethyl Fumarate] inhibits the reaction [[Streptozocin co-treated with Dietary Fats] results in increased expression of AGER protein] (PMID 36999408)
- the compound inhibits the reaction [[Streptozocin co-treated with Dietary Fats] results in increased expression of AGER protein] (PMID 36999408)
- the compound inhibits the reaction [2,5-hexanedione results in increased expression of AIF1 protein] (PMID 32522579, 32860822)
- the compound inhibits the reaction [sodium bisulfide results in increased phosphorylation of AKT1 protein] (PMID 21800153)
- the compound inhibits the reaction [Streptozocin results in decreased expression of AKT1 protein] (PMID 26286522, 33724628)
- the compound inhibits the reaction [[Dietary Sugars co-treated with Dietary Fats co-treated with Streptozocin] results in increased expression of ALB protein] (PMID 36510688)
- the compound inhibits the reaction [2,5-hexanedione results in decreased expression of ARG1 mRNA] (PMID 32522579, 32860822)
- the compound inhibits the reaction [[Dietary Sugars co-treated with Dietary Fats co-treated with Streptozocin] results in increased expression of BAX protein] (PMID 36510688)
- the compound inhibits the reaction [Streptozocin results in increased expression of BAX protein] (PMID 33724628)
- the compound inhibits the reaction [[Dietary Sugars co-treated with Dietary Fats co-treated with Streptozocin] results in decreased expression of BCL2 protein] (PMID 36510688)
- the compound inhibits the reaction [sodium bisulfide results in increased expression of BCL2 protein] (PMID 21800153)
- the compound inhibits the reaction [Streptozocin results in decreased expression of BCL2 protein] (PMID 33724628)
- [the compound co-treated with Dimethyl Fumarate] inhibits the reaction [[Streptozocin co-treated with Dietary Fats] results in increased cleavage of CASP1 protein] (PMID 36999408)
- the compound inhibits the reaction [2,5-hexanedione results in increased cleavage of CASP1 protein] (PMID 32522579, 32860822)
- the compound inhibits the reaction [Paraquat results in increased expression of CASP1 protein] (PMID 25338942)
- the compound inhibits the reaction [[Streptozocin co-treated with Dietary Fats] results in increased cleavage of CASP1 protein] (PMID 36999408)
- the compound inhibits the reaction [1-Methyl-4-phenylpyridinium results in increased activity of CASP3 protein] (PMID 16310184)
- the compound inhibits the reaction [[Dietary Sugars co-treated with Dietary Fats co-treated with Streptozocin] results in increased expression of CASP3 protein] (PMID 36510688)
- the compound inhibits the reaction [soybean oil, phospholipid emulsion inhibits the reaction [Amlodipine results in increased cleavage of CASP3 protein]] (PMID 33030052)
- the compound inhibits the reaction [Streptozocin results in increased expression of CASP3 protein] (PMID 36504472)
- the compound promotes the reaction [Isoproterenol results in increased activity of CASP3 protein] (PMID 35305975)
- pyrvinium inhibits the reaction [the compound promotes the reaction [Isoproterenol results in increased activity of CASP3 protein]] (PMID 35305975)
- the compound inhibits the reaction [[Dietary Sugars co-treated with Dietary Fats co-treated with Streptozocin] results in increased expression of CASP9 protein] (PMID 36510688)
- the compound inhibits the reaction [soybean oil, phospholipid emulsion inhibits the reaction [Amlodipine results in increased cleavage of CASP9 protein]] (PMID 33030052)
- [the compound co-treated with Dimethyl Fumarate] inhibits the reaction [[Streptozocin co-treated with Dietary Fats] results in decreased expression of CAT protein] (PMID 36999408)
- the compound inhibits the reaction [[Dietary Sugars co-treated with Dietary Fats co-treated with Streptozocin] results in decreased activity of CAT protein] (PMID 36510688)
- the compound inhibits the reaction [[Streptozocin co-treated with Dietary Fats] results in decreased expression of CAT protein] (PMID 36999408)
- the compound inhibits the reaction [Streptozocin results in decreased activity of CAT protein] (PMID 23716880, 26286522, 26748309)
- the compound inhibits the reaction [Streptozocin results in decreased expression of CAT protein] (PMID 24760747, 33724628)
- the compound promotes the reaction [Isoproterenol results in decreased activity of CAT protein] (PMID 35305975)
- pyrvinium inhibits the reaction [the compound promotes the reaction [Isoproterenol results in decreased activity of CAT protein]] (PMID 35305975)
- the compound inhibits the reaction [[Phenylephrine co-treated with 5-butyl-6-hydroxy-10-chlorobenzo(c)quinolizinium chloride] results in increased activity of CFTR protein] (PMID 17596272)
- the compound inhibits the reaction [Streptozocin results in decreased expression of CP protein] (PMID 26748309)
- the compound inhibits the reaction [Streptozocin results in increased expression of CST3 protein] (PMID 33387473)
- [the compound co-treated with Isoproterenol] results in increased expression of CTNNB1 mRNA (PMID 35305975)
- the compound promotes the reaction [Isoproterenol results in increased expression of CTNNB1 protein] (PMID 35305975)
- pyrvinium inhibits the reaction [[the compound co-treated with Isoproterenol] results in increased expression of CTNNB1 mRNA] (PMID 35305975)
- pyrvinium inhibits the reaction [the compound promotes the reaction [Isoproterenol results in increased expression of CTNNB1 protein]] (PMID 35305975)
- the compound inhibits the reaction [natakalim inhibits the reaction [Isoproterenol results in increased expression of EDN1 mRNA]] (PMID 27890915)
- the compound inhibits the reaction [natakalim inhibits the reaction [Isoproterenol results in increased expression of EDN1 protein]] (PMID 27890915)
- the compound promotes the reaction [Isoproterenol results in increased expression of FN1 protein] (PMID 35305975)
- pyrvinium inhibits the reaction [the compound promotes the reaction [Isoproterenol results in increased expression of FN1 protein]] (PMID 35305975)
- the compound inhibits the reaction [Streptozocin results in increased activity of G6PC1 protein] (PMID 25641191)
- the compound inhibits the reaction [Streptozocin results in decreased activity of G6PC3 protein] (PMID 31345080)
- the compound inhibits the reaction [Streptozocin results in decreased activity of G6PD protein] (PMID 25641191, 31345080)
- the compound inhibits the reaction [Streptozocin results in increased activity of GPT protein] (PMID 29223569)
- the compound inhibits the reaction [2,5-hexanedione results in increased cleavage of GSDMD protein] (PMID 32522579, 32860822)
- the compound inhibits the reaction [Streptozocin results in decreased activity of GSR protein] (PMID 26748309)
- the compound inhibits the reaction [Streptozocin results in decreased expression of GSR protein] (PMID 33724628)
- [the compound co-treated with Dimethyl Fumarate] inhibits the reaction [[Streptozocin co-treated with Dietary Fats] results in decreased expression of HMOX1 protein] (PMID 36999408)
- the compound inhibits the reaction [[Dietary Sugars co-treated with Dietary Fats co-treated with Streptozocin] results in decreased expression of HMOX1 mRNA] (PMID 36510688)
- the compound inhibits the reaction [[Streptozocin co-treated with Dietary Fats] results in decreased expression of HMOX1 protein] (PMID 36999408)
- the compound inhibits the reaction [Streptozocin results in increased expression of HMOX1 mRNA] (PMID 30817903)
- [the compound co-treated with Dimethyl Fumarate] inhibits the reaction [[Streptozocin co-treated with Dietary Fats] results in increased expression of IGF1 protein] (PMID 36999408)
- the compound inhibits the reaction [[Streptozocin co-treated with Dietary Fats] results in increased expression of IGF1 protein] (PMID 36999408)
- the compound promotes the reaction [Isoproterenol results in increased expression of IL17A protein] (PMID 35305975)
- pyrvinium inhibits the reaction [the compound promotes the reaction [Isoproterenol results in increased expression of IL17A protein]] (PMID 35305975)
- the compound inhibits the reaction [Paraquat results in increased expression of IL18 protein] (PMID 25338942)
- the compound inhibits the reaction [2,5-hexanedione results in increased expression of IL1B protein] (PMID 32522579, 32860822)
- the compound inhibits the reaction [[Dietary Sugars co-treated with Dietary Fats co-treated with Streptozocin] results in increased expression of IL1B protein] (PMID 36510688)
- the compound inhibits the reaction [Paraquat results in increased expression of IL1B protein] (PMID 25338942)
- the compound inhibits the reaction [Streptozocin results in increased expression of IL1B mRNA] (PMID 30817903)
- the compound inhibits the reaction [Streptozocin results in increased expression of IL1B protein] (PMID 36504472)
- the compound promotes the reaction [Isoproterenol results in increased expression of IL1B protein] (PMID 35305975)
- pyrvinium inhibits the reaction [the compound promotes the reaction [Isoproterenol results in increased expression of IL1B protein]] (PMID 35305975)
- the compound inhibits the reaction [[Dietary Sugars co-treated with Dietary Fats co-treated with Streptozocin] results in increased expression of IL6 protein] (PMID 36510688)
- the compound inhibits the reaction [Streptozocin results in increased expression of IL6 mRNA] (PMID 30817903, 33724628)
- the compound inhibits the reaction [Streptozocin results in increased expression of IL6 protein] (PMID 24760747, 26748309, 33724628)
- the compound inhibits the reaction [[Dietary Sugars co-treated with Dietary Fats co-treated with Streptozocin] results in decreased expression of INS1 protein] (PMID 36510688)
- the compound inhibits the reaction [Streptozocin results in decreased expression of INS1 protein] (PMID 26286522, 26748309)
- the compound inhibits the reaction [Streptozocin results in increased expression of INS1 protein] (PMID 30817903)
- the compound inhibits the reaction [Streptozocin results in increased secretion of INS1 protein] (PMID 30582900)
- the compound inhibits the reaction [Streptozocin results in decreased expression of INSR protein] (PMID 26286522)
- the compound inhibits the reaction [Streptozocin results in increased expression of IRAK1 protein] (PMID 36504472)
- the compound inhibits the reaction [Streptozocin results in decreased expression of IRS1 protein] (PMID 26286522)
- the compound inhibits the reaction [Streptozocin results in decreased expression of IRS2 protein] (PMID 26286522, 33724628)
- the compound inhibits the reaction [2,5-hexanedione results in increased expression of ITGAM protein] (PMID 32522579, 32860822)
- KCNJ8 protein mutant form results in decreased susceptibility to the compound (PMID 28842488)
- the compound inhibits the reaction [[Dietary Sugars co-treated with Dietary Fats co-treated with Streptozocin] results in increased expression of KEAP1 mRNA] (PMID 36510688)
- the compound inhibits the reaction [Streptozocin results in decreased expression of KEAP1 mRNA] (PMID 30817903)
- Quercetin promotes the reaction [the compound results in increased expression of MAPK1 protein modified form] (PMID 20860660)
- Quercetin promotes the reaction [the compound results in increased expression of MAPK3 protein modified form] (PMID 20860660)
- the compound inhibits the reaction [2,5-hexanedione results in decreased expression of MBP protein] (PMID 32522579, 32860822)
- the compound inhibits the reaction [Streptozocin results in increased expression of MIR146A mRNA] (PMID 36504472)
- the compound inhibits the reaction [Paraquat results in increased activity of MPO protein] (PMID 25338942)
- the compound promotes the reaction [Isoproterenol results in increased activity of MPO protein] (PMID 35305975)
- the compound inhibits the reaction [2,5-hexanedione results in decreased expression of MRC1 mRNA] (PMID 32522579, 32860822)
- the compound inhibits the reaction [2,5-hexanedione results in decreased expression of NEFL protein] (PMID 32522579, 32860822)
- [the compound co-treated with Dimethyl Fumarate] inhibits the reaction [[Streptozocin co-treated with Dietary Fats] results in decreased expression of NFE2L2 protein] (PMID 36999408)
- the compound inhibits the reaction [[Dietary Sugars co-treated with Dietary Fats co-treated with Streptozocin] results in decreased expression of NFE2L2 mRNA] (PMID 36510688)
- the compound inhibits the reaction [[Streptozocin co-treated with Dietary Fats] results in decreased expression of NFE2L2 protein] (PMID 36999408)
- the compound inhibits the reaction [Streptozocin results in increased expression of NFE2L2 mRNA] (PMID 30817903)
- [the compound co-treated with Dimethyl Fumarate] inhibits the reaction [[Streptozocin co-treated with Dietary Fats] results in increased expression of NFKB1 protein] (PMID 36999408)
- the compound inhibits the reaction [[Streptozocin co-treated with Dietary Fats] results in increased expression of NFKB1 protein] (PMID 36999408)
- [the compound co-treated with Dimethyl Fumarate] inhibits the reaction [[Streptozocin co-treated with Dietary Fats] results in increased expression of NLRP3 protein] (PMID 36999408)
- the compound inhibits the reaction [2,5-hexanedione results in increased expression of NLRP3 protein] (PMID 32522579, 32860822)
- the compound inhibits the reaction [Paraquat results in increased expression of NLRP3 protein] (PMID 25338942)
- the compound inhibits the reaction [[Streptozocin co-treated with Dietary Fats] results in increased expression of NLRP3 protein] (PMID 36999408)
- the compound inhibits the reaction [2,5-hexanedione results in increased expression of NOS2 mRNA] (PMID 32522579, 32860822)
- the compound inhibits the reaction [[Dietary Sugars co-treated with Dietary Fats co-treated with Streptozocin] results in increased expression of NOS2 mRNA] (PMID 36510688)
- the compound inhibits the reaction [natakalim inhibits the reaction [Isoproterenol results in increased expression of NPPB mRNA]] (PMID 27890915)
- the compound inhibits the reaction [natakalim inhibits the reaction [Isoproterenol results in increased expression of NPPB protein]] (PMID 27890915)
- the compound inhibits the reaction [Streptozocin results in increased expression of PCK1 mRNA] (PMID 20363216)
- the compound inhibits the reaction [Streptozocin results in decreased expression of PKLR mRNA] (PMID 20363216)
- the compound inhibits the reaction [Streptozocin results in decreased expression of PPARG mRNA] (PMID 29223569)
- the compound inhibits the reaction [Streptozocin results in decreased expression of PPARG protein] (PMID 29223569)
- the compound inhibits the reaction [[Dietary Sugars co-treated with Dietary Fats co-treated with Streptozocin] results in increased expression of PTGS2 mRNA] (PMID 36510688)
- the compound inhibits the reaction [Streptozocin results in increased expression of PTGS2 mRNA] (PMID 30817903)
- the compound inhibits the reaction [Paraquat results in increased expression of PYCARD protein] (PMID 25338942)
- the compound inhibits the reaction [[Dietary Sugars co-treated with Dietary Fats co-treated with Streptozocin] results in increased expression of RELA protein] (PMID 36510688)
- the compound inhibits the reaction [Streptozocin results in increased expression of RELA mRNA] (PMID 33724628)
- the compound inhibits the reaction [Streptozocin results in increased expression of RELA protein] (PMID 36504472)
- the compound inhibits the reaction [Streptozocin results in decreased expression of SLC2A2 protein] (PMID 33724628)
- the compound inhibits the reaction [Streptozocin results in decreased expression of SLC2A4 mRNA] (PMID 29223569)
- the compound inhibits the reaction [Streptozocin results in decreased expression of SLC2A4 protein] (PMID 26286522, 29223569, 33724628)
- [the compound co-treated with Dimethyl Fumarate] inhibits the reaction [[Streptozocin co-treated with Dietary Fats] results in decreased expression of SOD1 protein] (PMID 36999408)
- the compound inhibits the reaction [[Streptozocin co-treated with Dietary Fats] results in decreased expression of SOD1 protein] (PMID 36999408)
- the compound promotes the reaction [Isoproterenol results in increased expression of TGFB1 protein] (PMID 35305975)
- pyrvinium inhibits the reaction [the compound promotes the reaction [Isoproterenol results in increased expression of TGFB1 protein]] (PMID 35305975)
- the compound inhibits the reaction [Streptozocin results in increased expression of TLR4 protein] (PMID 36504472)
- the compound inhibits the reaction [2,5-hexanedione results in increased expression of TNF mRNA] (PMID 32522579, 32860822)
- the compound inhibits the reaction [[Dietary Sugars co-treated with Dietary Fats co-treated with Streptozocin] results in increased expression of TNF protein] (PMID 36510688)
- the compound inhibits the reaction [Streptozocin results in increased expression of TNF mRNA] (PMID 30817903, 33724628)
- the compound inhibits the reaction [Streptozocin results in increased expression of TNF protein] (PMID 24760747, 26748309, 33724628)
- the compound promotes the reaction [Isoproterenol results in increased expression of TNF protein] (PMID 35305975)
- pyrvinium inhibits the reaction [the compound promotes the reaction [Isoproterenol results in increased expression of TNF protein]] (PMID 35305975)
- the compound promotes the reaction [Isoproterenol results in increased expression of TNNI3 protein] (PMID 35305975)
- pyrvinium inhibits the reaction [the compound promotes the reaction [Isoproterenol results in increased expression of TNNI3 protein]] (PMID 35305975)
- the compound inhibits the reaction [Streptozocin results in increased expression of TP53 mRNA] (PMID 30817903)
- the compound inhibits the reaction [Streptozocin results in increased expression of TP53 protein] (PMID 33387473)
- the compound inhibits the reaction [Streptozocin results in increased expression of TRAF6 protein] (PMID 36504472)

Effects on cell and tissue processes:
- the compound inhibits the reaction [Streptozocin results in increased alkaline phosphatase activity], in Serum (PMID 28757134)
- Cycloheximide inhibits the reaction [the compound results in increased apoptotic DNA fragmentation], in Pancreas, Cell Line, Tumor (PMID 10799313)
- the compound inhibits the reaction [1-Methyl-4-phenylpyridinium results in increased apoptotic DNA fragmentation], in PC12 Cells (PMID 16310184)
- the compound results in increased apoptotic DNA fragmentation, in Pancreas, Cell Line, Tumor (PMID 10799313)
- Cycloheximide inhibits the reaction [the compound results in increased apoptotic process], in Pancreas, Cell Line, Tumor (PMID 10799313)
- the compound inhibits the reaction [1-Methyl-4-phenylpyridinium results in increased apoptotic process], in PC12 Cells (PMID 16310184)
- the compound inhibits the reaction [Diazoxide analog results in decreased apoptotic process], in Myocytes, Cardiac, Cells, Cultured (PMID 15320423)
- the compound inhibits the reaction [Diazoxide results in decreased apoptotic process], in Myocytes, Cardiac, Cells, Cultured (PMID 15320423)
- the compound inhibits the reaction [soybean oil, phospholipid emulsion inhibits the reaction [Amlodipine results in increased apoptotic process]], in Heart, Myoblasts, Cell Line (PMID 33030052)
- the compound results in increased apoptotic process, in Pancreas, Cell Line, Tumor (PMID 10799313)
- Nitrendipine inhibits the reaction [the compound results in increased apoptotic process], in Pancreas, Cell Line, Tumor (PMID 10799313)
- the compound inhibits the reaction [2,5-hexanedione affects axon development], in Sciatic Nerve (PMID 32860822)
- the compound promotes the reaction [Isoproterenol results in increased calcium-dependent ATPase activity], in Heart (PMID 35305975)
- pyrvinium inhibits the reaction [the compound promotes the reaction [Isoproterenol results in increased calcium-dependent ATPase activity]], in Heart (PMID 35305975)
- the compound results in increased calcium-mediated signaling, in Pancreas, Cell Line, Tumor (PMID 10799313)
- the compound inhibits the reaction [Pinacidil inhibits the reaction [1-Methyl-4-phenylpyridinium results in increased cell death]], in PC12 Cells (PMID 21800153)
- the compound inhibits the reaction [sodium bisulfide inhibits the reaction [1-Methyl-4-phenylpyridinium results in increased cell death]], in PC12 Cells (PMID 21800153)
- the compound inhibits the reaction [soybean oil, phospholipid emulsion inhibits the reaction [Amlodipine results in decreased cell population proliferation]], in Heart, Myoblasts, Cell Line (PMID 33030052)
- the compound inhibits the reaction [soybean oil, phospholipid emulsion inhibits the reaction [Amlodipine results in decreased cellular metabolic process]], in Heart, Myoblasts, Cell Line (PMID 33030052)
- the compound inhibits the reaction [Streptozocin results in increased cholesterol biosynthetic process], in Serum (PMID 24760747)
- the compound inhibits the reaction [Streptozocin results in increased cholesterol biosynthetic process], in Liver (PMID 29223569)
- the compound inhibits the reaction [Streptozocin results in increased cholesterol biosynthetic process], in Plasma (PMID 30817903)
- the compound inhibits the reaction [Streptozocin results in decreased cholesterol homeostasis], in Serum (PMID 30582900)
- the compound inhibits the reaction [[Streptozocin results in decreased cholesterol homeostasis] which results in decreased abundance of Cholesterol, HDL], in Serum (PMID 30582900)
- the compound inhibits the reaction [[Streptozocin results in decreased cholesterol homeostasis] which results in increased abundance of Cholesterol, LDL], in Serum (PMID 30582900)
- the compound inhibits the reaction [[Streptozocin results in decreased cholesterol homeostasis] which results in increased abundance of Cholesterol, VLDL], in Serum (PMID 30582900)
- [the compound co-treated with Dimethyl Fumarate] inhibits the reaction [[Streptozocin co-treated with Dietary Fats] affects cholesterol metabolic process], in Plasma (PMID 36999408)
- the compound inhibits the reaction [[[Dietary Sugars co-treated with Dietary Fats co-treated with Streptozocin] affects cholesterol metabolic process] which results in increased abundance of Cholesterol], in Plasma (PMID 36510688)
- the compound inhibits the reaction [[Streptozocin co-treated with Dietary Fats] affects cholesterol metabolic process], in Plasma (PMID 36999408)
- the compound inhibits the reaction [[Dietary Sugars co-treated with Dietary Fats co-treated with Streptozocin] results in increased collagen fibril organization], in Kidney (PMID 36510688)
- the compound promotes the reaction [[Isoproterenol results in increased collagen fibril organization] which results in increased abundance of Hydroxyproline], in Heart (PMID 35305975)
- pyrvinium inhibits the reaction [the compound promotes the reaction [[Isoproterenol results in increased collagen fibril organization] which results in increased abundance of Hydroxyproline]], in Heart (PMID 35305975)
- the compound inhibits the reaction [[[Dietary Sugars co-treated with Dietary Fats co-treated with Streptozocin] affects creatinine metabolic process] which results in increased abundance of Creatinine], in Serum (PMID 36510688)
- the compound inhibits the reaction [[[Dietary Sugars co-treated with [Dietary Fats results in increased abundance of Streptozocin]] results in increased detection of oxidative stress] which results in increased abundance of Malondialdehyde], in Kidney (PMID 36510688)
- the compound promotes the reaction [[Isoproterenol results in increased detection of oxidative stress] which results in decreased abundance of Glutathione], in Heart (PMID 35305975)
- the compound promotes the reaction [[Isoproterenol results in increased detection of oxidative stress] which results in decreased activity of CAT protein], in Heart (PMID 35305975)
- the compound promotes the reaction [[Isoproterenol results in increased detection of oxidative stress] which results in decreased superoxide dismutase activity], in Heart (PMID 35305975)
- the compound promotes the reaction [[Isoproterenol results in increased detection of oxidative stress] which results in increased abundance of Malondialdehyde], in Heart (PMID 35305975)
- the compound promotes the reaction [[Isoproterenol results in increased detection of oxidative stress] which results in increased abundance of Nitric Oxide], in Heart (PMID 35305975)
- the compound results in increased detection of oxidative stress, in Liver (PMID 24486436)
- pyrvinium inhibits the reaction [the compound promotes the reaction [[Isoproterenol results in increased detection of oxidative stress] which results in decreased abundance of Glutathione]], in Heart (PMID 35305975)

Compound: Glyburide (MeSH D005905)
